Type: small molecule
Organism: Homo sapiens

Curated causal relations that act on it:
- Nucleolar ribonuclease P complex (complex: RPP25, RPP40, POP7, RPP14, POP4, RPP38, RPP30, RPP21, POP1, POP5) up-regulates the quantity of [this small molecule] by chemical modification.
  Evidence (PMID 30454648; Homo sapiens): Ribonuclease (RNase) P is a ubiquitous ribozyme that cleaves the 5' leader from precursor tRNAs. Here, we report cryo-electron microscopy structures of the human nuclear RNase P alone and in complex with tRNAVal. Human RNase P is a large ribonucleoprotein complex that contains 10 protein components and one catalytic RNA.
- RNA Polymerase III (complex: POLR3A, POLR1C, POLR3G, CRCP, POLR3D, POLR1D, POLR2E, POLR2H, POLR2K, POLR2F, POLR2L, POLR3C, POLR3F, POLR3E, POLR3B, POLR3K, POLR3H) up-regulates the quantity of [this small molecule] by chemical modification.
  Evidence (PMID 27911719; Homo sapiens): RNAPIII is specialized for transcription of short, abundant nonprotein-coding RNA transcripts. In addition to all tRNAs, RNAPIII transcribes the 5S rRNA and other essential RNAs, including the U6 small nuclear RNA (snRNA), the snR52 small nucleolar RNA and the RNA components of the signal recognition particle (SRP1) and RNase P (RPR1)
- Multiaminoacyl-tRNA synthetase (complex: EEF1E1, EPRS1, DARS1, IARS1, QARS1, RARS1, MARS1, AIMP1, AIMP2, KARS1, LARS1) down-regulates the quantity of [this small molecule] by chemical modification.
  Evidence (PMID 28271488; Homo sapiens): Aminoacyl-tRNA synthetases (AARSs) are essential enzymes that specifically aminoacylate one tRNA molecule by the cognate amino acid. In mammals, nine synthetases, those specific for amino acids Arg, Asp, Gln, Glu, Ile, Leu, Lys, Met and Pro, associate into a multi-aminoacyl-tRNA synthetase complex, an association which is believed to play a key role in the cellular organization of translation, but also in the regulation of the translational and nontranslational functions of these enzymes.

Regulated entity: tRNA(Pro)
Identifier: CHEBI:29177